MetaCyc pathway: sch210971 and sch210972 biosynthesis

4 reactions in ModelSEED biochemistry, ordered through shared intermediates.

1. rxn43054 | unnamed reaction | 3 S-Adenosyl-L-methionine + Acetyl-CoA + 12 H+ + 7 Malonyl-CoA + ACP + 8 NADH-P-OR-NOP <=> 6 H2O + 8 CoA + 7 CO2 + 3 S-Adenosyl-homocysteine + 8 NAD-P-OR-NOP + CPD-18282
2. rxn45722 | unnamed reaction | ATP + (2S,4S)-4-amino-2-hydroxy-2-methylpentanedioic acid + CPD-18282 <=> PPi + AMP + H+ + ACP + 3-[(2R)-3,5-dioxo-4-[(2E.4S,6S,8E,10E,12E)-4,6,12-trimethyltetradeca-2,8,10,12-tetraenoyl]pyrrolidin-2-yl]-2-hydroxy-2-methylpropanoate
3. rxn42046 | unnamed reaction | 3-[(2R)-3,5-dioxo-4-[(2E.4S,6S,8E,10E,12E)-4,6,12-trimethyltetradeca-2,8,10,12-tetraenoyl]pyrrolidin-2-yl]-2-hydroxy-2-methylpropanoate <=> sch210972
4. rxn43867 | unnamed reaction | 3-[(2R)-3,5-dioxo-4-[(2E.4S,6S,8E,10E,12E)-4,6,12-trimethyltetradeca-2,8,10,12-tetraenoyl]pyrrolidin-2-yl]-2-hydroxy-2-methylpropanoate <=> sch210971

Classes: Polyketide Biosynthesis; Antibiotic Biosynthesis; Secondary Metabolite Biosynthesis